OptFlux repository model iOD907: Retinol metabolism
Organism: Kluyveromyces lactis NRRL Y-1140
1 reaction and 8 genes.

1. R02124 C3 (Retinol+NAD+<=>Retinal+NADH+H+), EC 1.1.1.1, 1.1.1.105
   C00473 Retinol + C00003 NAD+ ⇌ C00004 NADH + C00080 H+ + C00376 Retinal  (cytoplasmic)
   Genes: ADH1_KLLA0F21010g or ADH2_KLLA0F18260g or ADH3_KLLA0B09064g or ADH4_KLLA0F13530g or ADH4_KLULA_KLLA0C19382g or ADH_KLULA_KLLA0B00451g or SFA1A_KLULA_KLLA0D12342g or SFA1B_KLULA_KLLA0D19929g